ginkgolic acid
Mus musculus, Comparative Toxicogenomics Database, MeSH C112485

Interactions in context:
- ginkgolic acid inhibits the reaction [AGT protein modified form results in increased expression of ACTA2 protein] (PMID 29524504)
- ginkgolic acid inhibits the reaction [AGT protein modified form results in increased expression of and affects the localization of PIN1 protein] (PMID 29524504)
- ginkgolic acid inhibits the reaction [AGT protein modified form results in increased expression of SUMO1 protein] (PMID 29524504)
- ginkgolic acid inhibits the reaction [AGT protein modified form results in increased expression of TGFB1 mRNA] (PMID 29524504)
- ginkgolic acid inhibits the reaction [AGT protein modified form results in increased expression of TGFB1 protein] (PMID 29524504)
- ginkgolic acid inhibits the reaction [AGT protein modified form results in increased sumoylation of PML protein] (PMID 29524504)
- ginkgolic acid inhibits the reaction [PML protein promotes the reaction [AGT protein modified form results in increased expression of PIN1 protein]] (PMID 29524504)
- ginkgolic acid inhibits the reaction [PML protein promotes the reaction [AGT protein modified form results in increased expression of TGFB1 protein]] (PMID 29524504)
- PML protein inhibits the reaction [ginkgolic acid inhibits the reaction [AGT protein modified form results in increased expression of PIN1 protein]] (PMID 29524504)
- PML protein inhibits the reaction [ginkgolic acid inhibits the reaction [AGT protein modified form results in increased expression of TGFB1 protein]] (PMID 29524504)
- PML protein results in decreased susceptibility to ginkgolic acid (PMID 29524504)

Effects on cell and tissue processes:
- ginkgolic acid inhibits the reaction [AGT protein modified form results in increased myofibroblast differentiation], in Heart, Fibroblasts, Cells, Cultured (PMID 29524504)
- ginkgolic acid results in increased negative regulation of cell population proliferation, in Heart, Fibroblasts, Cells, Cultured (PMID 29524504)
- ginkgolic acid results in increased negative regulation of protein sumoylation, in Heart Ventricles (PMID 29524504)
- ginkgolic acid inhibits the reaction [AGT protein modified form results in increased PML body organization], in Heart, Fibroblasts, Cells, Cultured (PMID 29524504)
- ginkgolic acid results in increased positive regulation of cell death, in Heart, Fibroblasts, Cells, Cultured (PMID 29524504)
- ginkgolic acid inhibits the reaction [AGT protein modified form results in increased positive regulation of collagen biosynthetic process], in Heart, Fibroblasts, Cells, Cultured (PMID 29524504)
- ginkgolic acid inhibits the reaction [PML protein promotes the reaction [AGT protein modified form results in increased positive regulation of collagen biosynthetic process]], in Heart, Fibroblasts, Cells, Cultured (PMID 29524504)
- PML protein inhibits the reaction [ginkgolic acid inhibits the reaction [AGT protein modified form results in increased positive regulation of collagen biosynthetic process]], in Heart, Fibroblasts, Cells, Cultured (PMID 29524504)
- ginkgolic acid results in decreased positive regulation of cytokine production involved in inflammatory response, in Heart Ventricles (PMID 29524504)
